MNXR98641: H2O exchange

Reaction: H2O [side 1] = H2O [side 2]
Mass and charge balanced. Transport between compartments.
Compounds:
- H2O (WATER; mnx:WATER), H2O, charge 0, SMILES [H]O[H]

The same reaction in each source database:
- BiGG EX_h2o_e (H2O exchange): H2O H2O [model boundary] = H2O H2O [extracellular]
- BiGG H2Ot (H2O transport via diffusion): H2O H2O [cytosol] = H2O H2O [extracellular]
- BiGG H2Otcx (H2O transport into CAX (diffusion)): H2O H2O [cx] = H2O H2O [cytosol]
- BiGG H2Oter (H2O endoplasmic reticulum transport): H2O H2O [endoplasmic reticulum] = H2O H2O [cytosol]
- BiGG H2Otex (H2O transport via diffusion (extracellular to periplasm)): H2O H2O [periplasm] = H2O H2O [extracellular]
- BiGG H2Otf (H2O periplasm transport): H2O H2O [f] = H2O H2O [cytosol]
- BiGG H2Otg (H2O transport, Golgi apparatus): H2O H2O [Golgi] = H2O H2O [cytosol]
- BiGG H2Oth (H2O transport, chloroplast): H2O H2O [chloroplast] = H2O H2O [cytosol]
- BiGG H2Othu (H2O transport by passive diffusion, Thylakoid Lumen): H2O H2O [chloroplast] = H2O H2O [u]
- BiGG H2Otly (H2O transport, lysosomal): H2O H2O [lysosome] = H2O H2O [cytosol]
- BiGG H2Otm (H2O transport mitochondrial): H2O H2O [mitochondrion] = H2O H2O [cytosol]
- BiGG H2Otn (H2O transport nuclear): H2O H2O [cytosol] = H2O H2O [nucleus]
- BiGG H2Otp (H2O transport peroxisomal): H2O H2O [peroxisome] = H2O H2O [cytosol]
- BiGG H2Otpp (H2O transport via diffusion (periplasm)): H2O H2O [cytosol] = H2O H2O [periplasm]
- BiGG H2Ots (Water transport, eyespot): H2O H2O [s] = H2O H2O [chloroplast]
- BiGG H2Otu_syn (H2O transport via diffusion (tilacoid)): H2O H2O [cytosol] = H2O H2O [u]
- BiGG H2Otv (H2O transport vacuolar): H2O H2O [vacuole] = H2O H2O [cytosol]
- MetaCyc RXN-22387: H2O [outside] => H2O [inside]
- MetaCyc TRANS-RXN-145: H2O [outside] <=> H2O [inside]
- MetaCyc TRANS-RXN0-547 (passive diffusion of water): H2O [outside] <=> H2O [inside]
- MetaCyc TRANS-RXN0-603: H2O [inside] <=> H2O [outside]
- Rhea 29667: H2O(in) = H2O(out)
- ModelSEED rxn05319 (TRANS-RXNBWI-115401.ce.maizeexp.OH_OH; EX_h2o_e; H2O transport; H2O transport via diffusion; H2Otransportviadiffusion; R_H2Ou_d; TRANS-RXN-145.cp; passive diffusion of water; transport of h2o (passive); water transport by diffusion): H2O [outside] = H2O [inside]
- ModelSEED rxn08686 (H2O transport via diffusion (extracellular to periplasm); EX_h2o_e; H2O transport; H2O transport via diffusion; H2Otex; H2Otransportviadiffusion; R_H2Ou_d; TRANS-RXN-145.cp; passive diffusion of water; transport of h2o (passive); water transport by diffusion): H2O [inside] = H2O [outside]
- ModelSEED rxn08687 (TRANS-RXN-145.cp; EX_h2o_e; H2O transport; H2O transport via diffusion; H2Otransportviadiffusion; R_H2Ou_d; passive diffusion of water; transport of h2o (passive); water transport by diffusion): H2O [outside] = H2O [inside]
- ModelSEED rxn09643 (H2O endoplasmic reticulum transport; EX_h2o_e; H2O transport; H2O transport via diffusion; H2Oter; H2Otransportviadiffusion; R_H2Ou_d; TRANS-RXN-145.cp; passive diffusion of water; transport of h2o (passive); water transport by diffusion): H2O [inside] = H2O [outside]
- ModelSEED rxn09745 (TRANS-RXNBWI-115401.cm.maizeexp.OH_OH; EX_h2o_e; H2O transport; H2O transport via diffusion; H2Otransportviadiffusion; R_H2Ou_d; TRANS-RXN-145.cp; passive diffusion of water; transport of h2o (passive); water transport by diffusion): H2O [inside] = H2O [outside]
- ModelSEED rxn09812 (H2O transport, nuclear; EX_h2o_e; H2O transport; H2O transport via diffusion; H2Otn; H2Otransportviadiffusion; R_H2Ou_d; TRANS-RXN-145.cp; passive diffusion of water; transport of h2o (passive); water transport by diffusion): H2O [outside] = H2O [inside]
- ModelSEED rxn09838 (H2O transport, peroxisomal; EX_h2o_e; H2O transport; H2O transport via diffusion; H2Otp; H2Otransportviadiffusion; R_H2Ou_d; TRANS-RXN-145.cp; passive diffusion of water; transport of h2o (passive); water transport by diffusion): H2O [inside] = H2O [outside]
- ModelSEED rxn09874 (H2O transport, vacuolar; EX_h2o_e; H2O transport; H2O transport via diffusion; H2Otransportviadiffusion; H2Otv; R_H2Ou_d; TRANS-RXN-145.cp; passive diffusion of water; transport of h2o (passive); water transport by diffusion): H2O [inside] = H2O [outside]
- ModelSEED rxn31175 (R_TCP19; EX_h2o_e; H2O transport; H2O transport via diffusion; H2Otransportviadiffusion; R_H2Ou_d; TRANS-RXN-145.cp; passive diffusion of water; transport of h2o (passive); water transport by diffusion): H2O [inside] = H2O [outside]
- ModelSEED rxn33306 (EX_h2o_e; H2O transport; H2O transport via diffusion; H2Otransportviadiffusion; R_H2Ou_d; TRANS-RXN-145.cp; TR_met1181_c_g; passive diffusion of water; transport of h2o (passive); water transport by diffusion): H2O [inside] = H2O [outside]
- ModelSEED rxn34181 (R_H2Ou_d; EX_h2o_e; H2O transport; H2O transport via diffusion; H2Otransportviadiffusion; TRANS-RXN-145.cp; passive diffusion of water; transport of h2o (passive); water transport by diffusion): H2O [inside] = H2O [outside]
- VMH H2Ot: Water [extracellular] => Water [cytosol]
- VMH H2Oter: Water [cytosol] => Water [endoplasmic reticulum]
- VMH H2Otex: Water [extracellular] => Water [periplasm]
- VMH H2Otg: Water [cytosol] => Water [Golgi]
- VMH H2Otly: Water [cytosol] => Water [lysosome]
- VMH H2Otm: Water [cytosol] => Water [mitochondrion]
- VMH H2Otn: Water [nucleus] => Water [cytosol]
- VMH H2Otp: Water [cytosol] => Water [peroxisome]
- VMH H2Otpp: Water [periplasm] => Water [cytosol]
